(Z)-beta-ocimene (cpd24548) in ModelSEED biochemistry

formula C10H16, charge 0, mass 136.0; SMILES C=C/C(C)=C\CC=C(C)C; InChIKey IHPKGUQCSIINRJ-NTMALXAHSA-N

Synonyms: (3Z)-3,7-dimethylocta-1,3,6-triene; beta-cis-ocimene; cis-3,7-dimethyl-1,3,6-octatriene; cis-beta-ocimene

MetaCyc CPD-4903; ChEBI 87574

Formed in:
- Geranyldiphosphate => PPi + (Z)-beta-ocimene (rxn24054, EC 4.2.3.-)
- (E)-geranyl phosphate => PPi + (Z)-beta-ocimene (rxn35570)